Reaction: (+)-pinoresinol + Reduced flavin + O2 = Flavin + (+)-piperitol + 2 H2O
Not balanced or not checked.

The same reaction in each source database:
- ModelSEED: O2 + (+)-Pinoresinol + Reduced flavin = 2 H2O + H+ + Flavin + (+)-piperitol

Names: (+)-piperitol/(+)-sesamin synthase
EC numbers: 1.14.19.74 ((+)-piperitol/(+)-sesamin synthase)
Source identifiers: ModelSEED rxn41588
MetaNetX MNXR184132
